undecaprenyl phosphate-L-Ara4FN transferase (Undecaprenyl-phosphate 4-deoxy-4-formamido-L-arabinose transferase, arnC, UniProt Q02R24)

Organism: Pseudomonas aeruginosa UCBPP-PA14
EC: 2.4.2.53

Function
Catalyzes the transfer of 4-deoxy-4-formamido-L-arabinose from UDP to undecaprenyl phosphate. The modified arabinose is attached to lipid A and is required for resistance to polymyxin and cationic antimicrobial peptides.

Reactions catalysed
UDP-4-deoxy-4-formamido-β-L-arabinopyranose + di-trans,octa-cis-undecaprenyl phosphate => UDP + 4-deoxy-4-formamido-α-L-arabinopyranosyl ditrans,octacis-undecaprenyl phosphate